Organism: Burkholderia lata (strain ATCC 17760 / DSM 23089 / LMG 22485 / NCIMB 9086 / R18194 / 383)

Sub-pathway: L-tryptophan from chorismate
Step 2 of 5: Anthranilate phosphoribosyltransferase, gene trpD (Bcep18194_A3619), UniProt Q39JZ6, EC 2.4.2.18
  N-(5-phospho-beta-D-ribosyl)anthranilate + diphosphate = 5-phospho-alpha-D-ribose 1-diphosphate + anthranilate [RHEA:11768]
  Cofactors: Mg(2+)
  Function: Catalyzes the transfer of the phosphoribosyl group of 5-phosphorylribose-1-pyrophosphate (PRPP) to anthranilate to yield N-(5'-phosphoribosyl)-anthranilate (PRA).
  Evidence for the pathway: by sequence model
Step 4 of 5: Indole-3-glycerol phosphate synthase, gene trpC (Bcep18194_A3618), UniProt Q39JZ7, EC 4.1.1.48
  1-(2-carboxyphenylamino)-1-deoxy-D-ribulose 5-phosphate + H(+) = (1S,2R)-1-C-(indol-3-yl)glycerol 3-phosphate + CO2 + H2O [RHEA:23476]
  Evidence for the pathway: by sequence model
Step 5 of 5: Tryptophan synthase alpha chain, gene trpA (Bcep18194_B2123), UniProt Q393Y2, EC 4.2.1.20
  (1S,2R)-1-C-(indol-3-yl)glycerol 3-phosphate + L-serine = D-glyceraldehyde 3-phosphate + L-tryptophan + H2O [RHEA:10532]
  Evidence for the pathway: by sequence model

Pathway: L-tryptophan biosynthesis (amino-acid biosynthesis) in Burkholderia lata (strain ATCC 17760 / DSM 23089 / LMG 22485 / NCIMB 9086 / R18194 / 383).
